Compound: Zeaxanthin diglucoside
KEGG compound C15969
Also called: Zeaxanthin-beta-D-diglucoside

Properties
* Formula: C52H76O12
* Exact mass: 892.5337
* Mol weight: 893.15

Reactions
* Zeaxanthin + 2 UDP-glucose <=> Zeaxanthin diglucoside + 2 UDP (R07574, EC 2.4.1.276)

Pathways
* Carotenoid biosynthesis (map00906)
* Biosynthesis of secondary metabolites (map01110)

Classification
* Lipids > PR  Prenol lipids > PR01 Isoprenoids > PR0107 C40 isoprenoids (tetraterpenes)

Cross-references
* PubChem: 47205282
* ChEBI: 63067
* LIPIDMAPS: LMPR01070099
* KNApSAcK: C00000932
* NIKKAJI: J856.112E
